One subsystem of Salb-GEM, a genome-scale metabolic model of Streptomyces albus J1074: 1 reaction and 1 gene.
The model file names no subsystems; reactions are grouped by the subsystem or pathway that their identifiers have in BiGG, VMH, KEGG or MetaCyc, so a group may be only a fragment of its pathway.

1. S-lactoylglutathione hydrolase;hydroxyacylglutathione hydrolase;glyoxalase II (cytoplasmic), EC 3.1.2.6
   H2O + (R)-S-lactoylglutathione -> Reduced glutathione + H+ + D-Lactate  (cytoplasm)
   Genes: XNR_5344
   Note: Included by getModelFromHomology

Subsystem: Methylglyoxal Metabolism